Organism: Homo sapiens

Regulation collected from pathway and interaction resources:
E2F1 (Transcription factor E2F1) induces transcription of [this gene product] [HTRI, HTRIdb, DoRothEA confidence D; PMID 12629508]

Intercellular roles and location: intracellular

Target: PPT2
Identifier: Q9UMR5
Protein name: Lysosomal thioesterase PPT2